Reaction: NADH + H+ + 6,7-Dihydrobiopterin <-> NAD+ + Tetrahydrobiopterin (SABIO-RK)

Homo sapiens: 6,7-dihydropteridine reductase (EC 1.5.1.34), QDPR (P09417). Source: Isolation and characterization of dihydropteridine reductase from human liver (PMID 7317032).
  - NAD+ + Tetrahydrobiopterin => NADH + 6,7-Dihydrobiopterin + H+; tissue liver; rate law Michaelis-Menten; pH 7.2, 37 °C; concentration(Tetrahydrobiopterin) 0 to 0.002 M, Km(Tetrahydrobiopterin) 1.7e-05 M, Vmax 0.003983 mol s^-1 g^-1, kcat 200 s^-1, concentration(NAD+) 0.0001 M